COS10 (SGD:S000005358)
Organism: Saccharomyces cerevisiae S288C
Type: Gene Ontology causal activity model

Annotated activities:
- COS10 acts in protein transport to vacuole involved in ubiquitin-dependent protein catabolic process via the multivesicular body sorting pathway [sequence similarity: PMID 25942624]
- COS10 acts in endocytosis [mutant phenotype: PMID 11378903]
- COS10 has no recorded molecular function [no data found: GO_REF:0000015]
Other statements:
- COS10 (located in cytoplasm) [high throughput direct assay: PMID 11914276]
- COS10 (located in endoplasmic reticulum) [high throughput direct assay: PMID 14562095]
- COS10 (located in endosome) [sequence similarity: PMID 25942624]
- COS10 (located in nuclear envelope) [high throughput direct assay: PMID 11914276]